# Enterodiol
KEGG compound C18166

Properties
- Formula: C18H22O4
- Exact mass: 302.1518
- Mol weight: 302.36

Classification
- Dietary phytochemicals [br08012.html] > Other phytochemicals

Cross-references
- CAS: 80226-00-2
- PubChem: 96024382
- KNApSAcK: C00000702
- NIKKAJI: J609.347G
